Relations of Homo sapiens RBMY3AP in Comparative Toxicogenomics Database, through Pathway Commons

RBMY3AP is affected by aflatoxin B1 [PMID 27153756].